Lipoprotein biosynthesis (signal peptide cleavage) in Borreliella afzelii (strain PKo) (Borrelia afzelii)

Class: Protein modification

Member: Lipoprotein signal peptidase, gene lspA (BAPKO_0498), UniProt Q0SN37, EC 3.4.23.36
  Release of signal peptides from bacterial membrane prolipoproteins. Hydrolyzes -Xaa-Yaa-Zaa-|-(S,diacylglyceryl)Cys-, in which Xaa is hydrophobic (preferably Leu), and Yaa (Ala or Ser) and Zaa (Gly or Ala) have small, neutral side chains.
  Location: Cell inner membrane; Multi-pass membrane protein
  Evidence for the pathway: by sequence model
